MNXR110581: ribose 1-phosphokinase

Reaction: alpha-D-ribose 1-phosphate (MNXM1103205) = alpha-D-ribose 1,5-bisphosphate (MNXM740983)
Not balanced or not checked.
Compounds:
- alpha-D-ribose 1-phosphate (MNXM1103205; chebi:57720), C5H9O8P, charge -2, SMILES O=P([O-])([O-])O[C@H]1O[C@H](CO)[C@@H](O)[C@H]1O
- alpha-D-ribose 1,5-bisphosphate (MNXM740983; chebi:68688), C5H8O11P2, charge -4, SMILES O=P([O-])([O-])OC[C@H]1O[C@H](OP(=O)([O-])[O-])[C@H](O)[C@@H]1O

The same reaction in each source database:
- KEGG R06837 (ribose 1-phosphokinase): alpha-D-Ribose 1-phosphate <=> D-Ribose 1,5-bisphosphate
- ModelSEED rxn04652 (Ribose 1-phosphokinase; R06837): Ribose 1-phosphate = Ribose 1,5-bisphosphate
